Casini2022 - Methanothermobacter marburgensis Marburg (BioModels MODEL2211290003): Amino Acids (Methionine)
Organism: Methanothermobacter marburgensis str. Marburg
1 reaction and 1 gene.

reaction | equation | compartment | EC | gene rule | PMID
CoMetS: MetE: Methionine Synthase | 5-Methyl-H4MPT, 5-Methyl-5,6,7,8-tetrahydromethanopterin + L-Homocysteine <=> 5,6,7,8-Tetrahydromethanopterin, tetrahydromethanopterin, THMPT + L-Methionine | cytosol | 2.1.1.14 | ISG34_05755 | -